# Rab29 (RAB29, member RAS oncogene family)

Organism: Rattus norvegicus
Source: PhosphoSitePlus regulatory sites

Modified sites with a known effect (1):
- S72 phosphorylation: AGQERFTsMTRLYYR | domain Ras | function: molecular association, regulation | note: located at an interface that mediates binding with other interactors; modi?cation of morphology and distribution of the trans-Golgi | PMID 29223392

Protein type: G protein; G protein, monomeric; G protein, monomeric, Rab
UniProt: Q63481
